Brassinosteroid biosynthesis in Arabidopsis thaliana
Subsystem of OptFlux repository model AraGEM, a genome-scale metabolic model of Arabidopsis thaliana. It holds 16 reactions and 6 genes.

1. DET2 (DE-ETIOLATED 2), EC 1.3.99.-
   Campest-4-en-3-one + NADPH -> 5alpha-Campestan-3-one + NADP+  (cytosol)
   Genes: DET2

2. DWF4 (DWARF 4), EC 1.14.13.-
   5alpha-Campestan-3-one + Oxygen_c + NADPH -> 22alpha-Hydroxy-5alpha-campestan-3-one + NADP+ + H2O_c  (cytosol)
   Genes: DWF4

3. DWF4 (DWARF 4), EC 1.14.13.-
   6-Oxocampestanol + Oxygen_c + NADPH -> Cathasterone + NADP+ + H2O_c  (cytosol)
   Genes: DWF4

4. CPD (CABBAGE 3); oxygen binding, EC 1.14.-.-
   Cathasterone + Oxygen_c + Reduced acceptor -> Teasterone + H2O_c + Acceptor  (cytosol)
   Genes: CPD

5. CYP90D1 (CYTOCHROME P450, FAMILY 90, SUBFAMILY D, POLYPEPTIDE 1); oxidoreductase, acting on paired donors, with incorporation or reduction of molecular oxygen, NADH or NADPH as one donor, and incorporation of one atom of oxygen / oxygen binding, EC 1.14.-.-
   Teasterone <-> 3-Dehydroteasterone  (cytosol)
   Genes: CYP90D1

6. DWF4 (DWARF 4), EC 1.14.13.-
   Campesterol + Oxygen_c + NADPH -> 22alpha-Hydroxy-campesterol + NADP+ + H2O_c  (cytosol)
   Genes: DWF4

7. BR6OX2/CYP85A2 (BRASSINOSTEROID-6-OXIDASE 2); monooxygenase/ oxygen binding, EC 1.14.-.-
   6-Deoxocastasterone + Oxygen_c -> 6alpha-Hydroxy-castasterone + H2O_c  (cytosol)
   Genes: BR6OX2 or BR6OX1

8. BR6OX2/CYP85A2 (BRASSINOSTEROID-6-OXIDASE 2); monooxygenase/ oxygen binding, EC 1.14.-.-
   6alpha-Hydroxy-castasterone -> Castasterone  (cytosol)
   Genes: BR6OX2 or BR6OX1

9. DWF4 (DWARF 4), EC 1.14.13.-
   Campest-4-en-3-one + Oxygen_c + NADPH -> 22alpha-Hydroxy-campest-4-en-3-one + NADP+ + H2O_c  (cytosol)
   Genes: DWF4

10. DET2 (DE-ETIOLATED 2), EC 1.3.99.-
   22alpha-Hydroxy-campest-4-en-3-one + NADPH -> 22alpha-Hydroxy-5alpha-campestan-3-one + NADP+  (cytosol)
   Genes: DET2

11. DWF4 (DWARF 4), EC 1.14.13.-
   Campestanol + Oxygen_c + NADPH -> 6-Deoxocathasterone + NADP+ + H2O_c  (cytosol)
   Genes: DWF4

12. CPD (CABBAGE 3); oxygen binding, EC 1.14.-.-
   6-Deoxocathasterone + Oxygen_c -> 6-Deoxoteasterone + H2O_c  (cytosol)
   Genes: CPD

13. CYP90D1 (CYTOCHROME P450, FAMILY 90, SUBFAMILY D, POLYPEPTIDE 1); oxidoreductase, acting on paired donors, with incorporation or reduction of molecular oxygen, NADH or NADPH as one donor, and incorporation of one atom of oxygen / oxygen binding, EC 1.14.-.-
   6-Deoxoteasterone <-> 3-Dehydro-6-deoxoteasterone  (cytosol)
   Genes: CYP90D1

14. BR6OX2/CYP85A2 (BRASSINOSTEROID-6-OXIDASE 2); monooxygenase/ oxygen binding, EC 1.14.-.-
   3-Dehydro-6-deoxoteasterone + Oxygen_c -> 3-Dehydroteasterone + H2O_c  (cytosol)
   Genes: BR6OX2 or BR6OX1

15. BR6OX2/CYP85A2 (BRASSINOSTEROID-6-OXIDASE 2); monooxygenase/ oxygen binding, EC 1.14.-.-
   6-Deoxoteasterone + Oxygen_c -> Teasterone + H2O_c  (cytosol)
   Genes: BR6OX2 or BR6OX1

16. BR6OX2/CYP85A2 (BRASSINOSTEROID-6-OXIDASE 2); monooxygenase/ oxygen binding, EC 1.14.-.-
   6-Deoxotyphasterol + Oxygen_c -> Typhasterol + H2O_c  (cytosol)
   Genes: BR6OX2 or BR6OX1